Organism: Thermococcus onnurineus (strain NA1)

Sub-pathway: NAD(+) from nicotinamide D-ribonucleotide
Step 1 of 1: Nicotinamide-nucleotide adenylyltransferase, gene TON_1164, UniProt B6YX39, EC 2.7.7.1
  beta-nicotinamide D-ribonucleotide + ATP + H(+) = diphosphate + NAD(+) [RHEA:21360]
  Location: Cytoplasm
  Evidence for the pathway: by sequence model

Sub-pathway: quinolinate from iminoaspartate
Step 1 of 1: Quinolinate synthase, gene nadA (TON_1887), UniProt B6YVQ4, EC 2.5.1.72
  iminosuccinate + dihydroxyacetone phosphate => quinolinate + phosphate + 2 H2O + H(+) [RHEA:25888]
  Cofactors: [4Fe-4S] cluster
  Location: Cytoplasm
  Evidence for the pathway: by sequence model

Pathway: NAD(+) biosynthesis (cofactor biosynthesis) in Thermococcus onnurineus (strain NA1).
